Pathway: flavonoid biosynthesis
Organism: Saussurea medusa (Saw-wort)

Class: Secondary metabolite biosynthesis

Member: Chalcone--flavanone isomerase, gene CHI, UniProt Q8LKP9, EC 5.5.1.6
  a chalcone = a flavanone.
